Enzyme: PRMT8 (protein arginine methyltransferase 8)
Species: Homo sapiens
Database: iPTMnet

Substrates (methylation sites) (3):
- EWSR1 (EWS RNA binding protein 1): R490 (UniProt); R603 (UniProt); PMID 11278906
- NIFK (nucleolar protein interacting with the FHA domain of MKI67): R114 (UniProt); R244 (UniProt); R245 (UniProt); R284 (UniProt); PMID 26529540
- PRMT8 (protein arginine methyltransferase 8): R58 (UniProt); R73 (UniProt); PMID 17925405
